HIRA
Organism: Homo sapiens

Complexes listed under this subunit:
HIRA x3 [PDB; PDB:5yje]
HIRA complex 1: HIRA, UBN1, CABIN1 [SIGNOR]
HIRA complex 2: HIRA, UBN2, CABIN1 [SIGNOR]
HIR complex: HIRA, C22orf39 [Compleat; PMID 16303565]
OGT-HIRA complex: OGT, HIRA, UBN1, CABIN1 [CORUM; PMID 27217568]
Prohibitin-HIRA complex: PHB1, HIRA, UBN1, CABIN1 [CORUM; PMID 27939217]